Organism: Homo sapiens
Source: miRTarBase
Content: experimentally tested microRNA to target interactions; genes are those of the organism named

Weak evidence from HITS-CLIP, PMID 19536157 (5):
- CYSLTR2 (cysteinyl leukotriene receptor 2)
- DNAJC11 (DnaJ heat shock protein family (Hsp40) member C11)
- STAC (SH3 and cysteine rich domain)
- TMBIM4 (transmembrane BAX inhibitor motif containing 4)
- ZNF85 (zinc finger protein 85)

Weak evidence from HITS-CLIP, PMID 23313552 (8):
- ARHGEF18 (Rho/Rac guanine nucleotide exchange factor 18)
- ATP6AP1 (ATPase H+ transporting accessory protein 1)
- FKBP15 (FKBP prolyl isomerase family member 15)
- GSN (gelsolin)
- MINK1 (misshapen like kinase 1)
- NR4A3 (nuclear receptor subfamily 4 group A member 3)
- RAB4A (RAB4A, member RAS oncogene family)
- SELENOI (selenoprotein I)

Weak evidence from HITS-CLIP, PMID 23824327 (20):
- ACOX1 (acyl-CoA oxidase 1)
- ARHGAP18 (Rho GTPase activating protein 18)
- CCDC149 (coiled-coil domain containing 149)
- CDC73 (cell division cycle 73)
- CYP51A1 (cytochrome P450 family 51 subfamily A member 1)
- GJD3 (gap junction protein delta 3)
- HUS1 (HUS1 checkpoint clamp component)
- LTBR (lymphotoxin beta receptor)
- LZIC (leucine zipper and CTNNBIP1 domain containing)
- MAST3 (microtubule associated serine/threonine kinase 3)
- MOCS3 (molybdenum cofactor synthesis 3)
- MTHFD2 (methylenetetrahydrofolate dehydrogenase (NADP+ dependent) 2, methenyltetrahydrofolate cyclohydrolase)
- MYH9 (myosin heavy chain 9)
- PSMB2 (proteasome 20S subunit beta 2)
- RGS6 (regulator of G protein signaling 6)
- SLC35E2A (solute carrier family 35 member E2A (pseudogene))
- SUGT1 (SGT1 assembly cochaperone of MIS12 kinetochore complex)
- TRPM6 (transient receptor potential cation channel subfamily M member 6)
- ZBTB40 (zinc finger and BTB domain containing 40)
- ZDHHC20 (zDHHC palmitoyltransferase 20)

Weak evidence from HITS-CLIP, PMID 27418678 (8):
ACTC1, ASB3, CASTOR2, GPR75-ASB3, OR1E1, PDE3A, PRKAR2A, RAB3IP

Weak evidence from PAR-CLIP, PMID 20371350 (17):
- ZMYND11 (zinc finger MYND-type containing 11)
- SLC6A9 (solute carrier family 6 member 9)
- MIDN (midnolin)
- CTDSP1 (CTD small phosphatase 1)
- IQSEC3 (IQ motif and Sec7 domain ArfGEF 3)
- ERI2 (ERI1 exoribonuclease family member 2)
- MARVELD1 (MARVEL domain containing 1)
- TMEM98 (transmembrane protein 98)
- CCDC137 (coiled-coil domain containing 137)
- HSPB6 (heat shock protein family B (small) member 6)
- SEMA6D (semaphorin 6D)
- ZNF507 (zinc finger protein 507)
- PRRT2 (proline rich transmembrane protein 2)
- BCL7A (BAF chromatin remodeling complex subunit BCL7A)
- UNC119B (unc-119 lipid binding chaperone B)
- CRK (CRK proto-oncogene, adaptor protein)
- COL1A2 (collagen type I alpha 2 chain)

Weak evidence from PAR-CLIP, PMID 21572407 (5):
- DHCR7 (7-dehydrocholesterol reductase)
- SKI (SKI proto-oncogene)
- TSPYL1 (TSPY like 1)
- MYH2 (myosin heavy chain 2)
- SLC71A2 (solute carrier family 71 member 2)

Weak evidence from PAR-CLIP, PMID 22012620 (3):
- RAB32 (RAB32, member RAS oncogene family)
- RPRD2 (regulation of nuclear pre-mRNA domain containing 2)
- TOR1AIP1 (torsin 1A interacting protein 1)

Weak evidence from PAR-CLIP, PMID 22100165 (9):
- DRAXIN (dorsal inhibitory axon guidance protein)
- EXT1 (exostosin glycosyltransferase 1)
- CLPX (caseinolytic mitochondrial matrix peptidase chaperone subunit X)
- NKX6-1 (NK6 homeobox 1)
- RPL12 (ribosomal protein L12)
- NPY4R (neuropeptide Y receptor Y4)
- HIP1 (huntingtin interacting protein 1)
- PDE6D (phosphodiesterase 6D)
- MRO (maestro)

Weak evidence from PAR-CLIP, PMID 22291592 (2):
AHCYL2, NKX2-5

Weak evidence from PAR-CLIP, PMID 23446348 (12):
BTBD19, ANKRD45, ZNF207, CPM, CERT1, EBNA1BP2, SCUBE1, EVX1, LUZP1, HOXB6, PRKD3, GPATCH8

Weak evidence from PAR-CLIP, PMID 23592263 (129):
- ABHD14B (abhydrolase domain containing 14B)
- ABHD2 (abhydrolase domain containing 2, acylglycerol lipase)
- ALKBH5 (alkB homolog 5, RNA demethylase)
- AP2M1 (adaptor related protein complex 2 subunit mu 1)
- AP3D1 (adaptor related protein complex 3 subunit delta 1)
- APH1A (aph-1A gamma-secretase subunit)
- APOA1 (apolipoprotein A1)
- ARHGAP39 (Rho GTPase activating protein 39)
- ARRB2 (arrestin beta 2)
- ASXL3 (ASXL transcriptional regulator 3)
- BICRA (BRD4 interacting chromatin remodeling complex associated protein)
- BTG2 (BTG anti-proliferation factor 2)
- C19orf47 (chromosome 19 open reading frame 47)
- C5orf24 (chromosome 5 open reading frame 24)
- CACNB1 (calcium voltage-gated channel auxiliary subunit beta 1)
- CAVIN1 (caveolae associated protein 1)
- CCND1 (cyclin D1)
- CDH6 (cadherin 6)
- CDK14 (cyclin dependent kinase 14)
- CHAC1 (ChaC glutathione specific gamma-glutamylcyclotransferase 1)
- CRTC2 (CREB regulated transcription coactivator 2)
- CYP4A11 (cytochrome P450 family 4 subfamily A member 11)
- CYP4A22 (cytochrome P450 family 4 subfamily A member 22)
- DDX11 (DEAD/H-box helicase 11)
- DNLZ (DNL-type zinc finger)
- EIF4EBP2 (eukaryotic translation initiation factor 4E binding protein 2)
- EIF5AL1 (eukaryotic translation initiation factor 5A like 1)
- ERG28 (ergosterol biosynthesis 28 homolog)
- F2RL3 (F2R like thrombin or trypsin receptor 3)
- FN3K (fructosamine 3 kinase)
- FOSL1 (FOS like 1, AP-1 transcription factor subunit)
- FOSL2 (FOS like 2, AP-1 transcription factor subunit)
- FXYD1 (FXYD domain containing ion transport regulator 1)
- GBA2 (glucosylceramidase beta 2)
- GFER (growth factor, augmenter of liver regeneration)
- GLG1 (golgi glycoprotein 1)
- GPR20 (G protein-coupled receptor 20)
- GPRASP3 (G protein-coupled receptor associated sorting protein family member 3)
- GRB2 (growth factor receptor bound protein 2)
- GRINA (glutamate ionotropic receptor NMDA type subunit associated protein 1)
- GRSF1 (G-rich RNA sequence binding factor 1)
- HDLBP (high density lipoprotein binding protein)
- HNRNPC (heterogeneous nuclear ribonucleoprotein C)
- ILK (integrin linked kinase)
- ISL2 (ISL LIM homeobox 2)
- ITM2C (integral membrane protein 2C)
- KCTD15 (potassium channel tetramerization domain containing 15)
- KDM5C (lysine demethylase 5C)
- KHSRP (KH-type splicing regulatory protein)
- KLF13 (KLF transcription factor 13)
- KLHDC3 (kelch domain containing 3)
- LENG8 (leukocyte receptor cluster member 8)
- LHFPL3 (LHFPL tetraspan subfamily member 3)
- LLGL2 (LLGL scribble cell polarity complex component 2)
- LRP10 (LDL receptor related protein 10)
- MAT2A (methionine adenosyltransferase 2A)
- MPRIP (myosin phosphatase Rho interacting protein)
- MSX2 (msh homeobox 2)
- MYO1C (myosin IC)
- NACC2 (NACC family member 2)
- NCS1 (neuronal calcium sensor 1)
- NOL10 (nucleolar protein 10)
- NXPH3 (neurexophilin 3)
- OLR1 (oxidized low density lipoprotein receptor 1)
- PABPC1L2A (poly(A) binding protein cytoplasmic 1 like 2A)
- PABPC1L2B (poly(A) binding protein cytoplasmic 1 like 2B)
- PABPN1 (poly(A) binding protein nuclear 1)
- PDGFB (platelet derived growth factor subunit B)
- PHF5A (PHD finger protein 5A)
- PIK3C2B (phosphatidylinositol-4-phosphate 3-kinase catalytic subunit type 2 beta)
- POGK (pogo transposable element derived with KRAB domain)
- POLR2D (RNA polymerase II subunit D)
- PPP1R11 (protein phosphatase 1 regulatory inhibitor subunit 11)
- PPP1R16B (protein phosphatase 1 regulatory subunit 16B)
- PRICKLE4 (prickle planar cell polarity protein 4)
- PRRC2A (proline rich coiled-coil 2A)
- PTGES2 (prostaglandin E synthase 2)
- PTGFRN (prostaglandin F2 receptor inhibitor)
- RAPGEF1 (Rap guanine nucleotide exchange factor 1)
- RARA (retinoic acid receptor alpha)
- REPIN1 (replication initiator 1)
- RGP1 (RGP1 partner of RAB6A GEF complex)
- RIF1 (replication timing regulatory factor 1)
- RNF11 (ring finger protein 11)
- RNLS (renalase, FAD dependent amine oxidase)
- RREB1 (ras responsive element binding protein 1)
- RTL8A (retrotransposon Gag like 8A)
- SDK1 (sidekick cell adhesion molecule 1)
- SESN2 (sestrin 2)
- SF3B3 (splicing factor 3b subunit 3)
- SH3PXD2A (SH3 and PX domains 2A)
- SHISA6 (shisa family member 6)
- SHMT2 (serine hydroxymethyltransferase 2)
- SIX3 (SIX homeobox 3)
- SLC27A1 (solute carrier family 27 member 1)
- SLC35F6 (solute carrier family 35 member F6)
- SLC48A1 (solute carrier family 48 member 1)
- SLC7A5 (solute carrier family 7 member 5)
- SLC9A1 (solute carrier family 9 member A1)
- SNX19 (sorting nexin 19)
- SP1 (Sp1 transcription factor)
- SPSB1 (splA/ryanodine receptor domain and SOCS box containing 1)
- SRP14 (signal recognition particle 14)
- SSRP1 (structure specific recognition protein 1)
- SYCE1L (synaptonemal complex central element protein 1 like)
- TAF12 (TATA-box binding protein associated factor 12)
- TGIF1 (TGFB induced factor homeobox 1)
- TIPE3 (TNF alpha induced protein 8 like 3)
- TMEM254 (transmembrane protein 254)
- TMEM37 (transmembrane protein 37)
- TNPO2 (transportin 2)
- TNRC6A (trinucleotide repeat containing adaptor 6A)
- TPM3 (tropomyosin 3)
- TRMT9B (tRNA methyltransferase 9B (putative))
- TSEN54 (tRNA splicing endonuclease subunit 54)
- TTLL9 (tubulin tyrosine ligase like 9)
- TUBB2A (tubulin beta 2A class IIa)
- UNK (unk zinc finger)
- URM1 (ubiquitin related modifier 1)
- VPS37C (VPS37C subunit of ESCRT-I)
- WDTC1 (WD and tetratricopeptide repeats 1)
- WNK2 (WNK lysine deficient protein kinase 2)
- WNT7B (Wnt family member 7B)
- ZNF212 (zinc finger protein 212)
- ZNF385A (zinc finger protein 385A)
- ZNF436 (zinc finger protein 436)
- ZNF444 (zinc finger protein 444)
- ZNF689 (zinc finger protein 689)
- ZNF8 (zinc finger protein 8)

Weak evidence from PAR-CLIP, PMID 24398324 (5):
- CSNK1G1 (casein kinase 1 gamma 1)
- MYH14 (myosin heavy chain 14)
- NRBP1 (nuclear receptor binding protein 1)
- RBPJL (recombination signal binding protein for immunoglobulin kappa J region like)
- KIF5B (kinesin family member 5B)

Weak evidence from PAR-CLIP, PMID 26701625 (73):
- ANKRD52 (ankyrin repeat domain 52)
- ARHGDIA (Rho GDP dissociation inhibitor alpha)
- PEX26 (peroxisomal biogenesis factor 26)
- INTS3 (integrator complex subunit 3)
- H4C5 (H4 clustered histone 5)
- MSX1 (msh homeobox 1)
- SCGB2A2 (secretoglobin family 2A member 2)
- ZNF516 (zinc finger protein 516)
- LILRA2 (leukocyte immunoglobulin like receptor A2)
- STMP1 (short transmembrane mitochondrial protein 1)
- SMC1A (structural maintenance of chromosomes 1A)
- COL1A1 (collagen type I alpha 1 chain)
- CNOT12 (CCR4-NOT transcription complex subunit 12)
- UBE2Z (ubiquitin conjugating enzyme E2 Z)
- LMNB2 (lamin B2)
- RNF40 (ring finger protein 40)
- FSCN1 (fascin actin-bundling protein 1)
- WBP2 (WW domain binding protein 2)
- ONECUT3 (one cut homeobox 3)
- SETD5 (SET domain containing 5)
- ADGRL1 (adhesion G protein-coupled receptor L1)
- FEM1A (fem-1 homolog A)
- KRT80 (keratin 80)
- PRAG1 (PEAK1 related, kinase-activating pseudokinase 1)
- SBF1 (SET binding factor 1)
- PKM (pyruvate kinase M1/2)
- MPLKIP (M-phase specific PLK1 interacting protein)
- SACK1H (scaffolding CK1 anchoring protein H)
- SH3GL1 (SH3 domain containing GRB2 like 1, endophilin A2)
- CTSA (cathepsin A)
- RALY (RALY heterogeneous nuclear ribonucleoprotein)
- RAB5C (RAB5C, member RAS oncogene family)
- SZRD1 (SUZ RNA binding domain containing 1)
- WDR82 (WD repeat domain 82)
- MAFG (MAF bZIP transcription factor G)
- CAPZB (capping actin protein of muscle Z-line subunit beta)
- MLEC (malectin)
- NGFR (nerve growth factor receptor)
- FBXL18 (F-box and leucine rich repeat protein 18)
- CTBP1 (C-terminal binding protein 1)
- ELFN2 (extracellular leucine rich repeat and fibronectin type III domain containing 2)
- HOXD3 (homeobox D3)
- NAB2 (NGFI-A binding protein 2)
- MARCKSL1 (MARCKS like 1)
- FOXJ2 (forkhead box J2)
- DDA1 (DET1 and DDB1 associated 1)
- STK35 (serine/threonine kinase 35)
- CAPN1 (calpain 1)
- PGAM5 (PGAM family member 5, mitochondrial serine/threonine protein phosphatase)
- PPP1R13L (protein phosphatase 1 regulatory subunit 13 like)
- SBNO1 (strawberry notch homolog 1)
- NLE1 (notchless homolog 1)
- ATXN1L (ataxin 1 like)
- USP12 (ubiquitin specific peptidase 12)
- KCNK5 (potassium two pore domain channel subfamily K member 5)
- RBM14-RBM4 (RBM14-RBM4 readthrough)
- NR1H2 (nuclear receptor subfamily 1 group H member 2)
- TPD52L2 (TPD52 like 2)
- SSU72 (SSU72 homolog, RNA polymerase II CTD phosphatase)
- MAZ (MYC associated zinc finger protein)
- TMEM86B (transmembrane protein 86B)
- CRY2 (cryptochrome circadian regulator 2)
- SEC22C (SEC22 homolog C, vesicle trafficking protein)
- REEP4 (receptor accessory protein 4)
- NPTXR (neuronal pentraxin receptor)
- CERS2 (ceramide synthase 2)
- RNF187 (ring finger protein 187)
- RHOC (ras homolog family member C)
- NFIX (nuclear factor I X)
- FOXK1 (forkhead box K1)
- RNF185 (ring finger protein 185)
- SENP2 (SUMO specific peptidase 2)
- PLEKHM1 (pleckstrin homology and RUN domain containing M1)

Weak evidence from PAR-CLIP, PMID 27292025 (9):
NDUFB11 MYOM2 SMU1 NDUFAF3 SPTBN5 SDHAF1 CDKN1A CORO7 TOR2A

microRNA: hsa-miR-4747-5p
